Transport systems of one family in the Transporter Classification Database (Pore-Forming Toxins (Proteins and Peptides)).

Cubozoan toxin, CaTX-A of 463 aas. This toxin has potent hemolytic activity, is lethal to crayfish. causes cutaneous inflammation in humans, and may act as a pore-forming toxin, disrupting normal transmembrane ion concentration gradients in susceptible cells (Nagai et al. 2000; Brinkman and Burnell 2009).
Example: CaTX-A of Carybdea alata [Animals (Jellyfish)]
Substrates: ion
Protein: Q9GNN8 - Toxin CaTX-A - Alatina alata (Hawaiian box jellyfish) (Carybdea alata) - 1 TMS - Secreted

Toxin A of 454 aas; causes cardiiovascular and cytotoxic effects (Brinkman et al. 2014).
Example: Toxin A of Chironex fleckeri
Substrates: molecule
Protein: T1PRE3 - Toxin CfTX-A - Chironex fleckeri (Australian box jellyfish) - 2 TMS

Toxin TX1 of 486 aas and 2 - 4 N-terminal α-helical TMSs, possibly with up to 15 C-terminal transmembrane β-strands (Law 2018).
Example: Toxin TX1 of Aurelia aurita [Animals]
Substrates: molecule
Protein: I3VAS1 - Toxin TX1 - Aurelia aurita (Moon jellyfish) - 1 TMS

C. fleckeri toxin-1 (CfTX-1) of 456 aas, one of the two most abundant proteins found in the nematocysts of the box jellyfish Chironex fleckeri. One or more of the 5 possible α-helical TMSs may be involved in pore-formation. May be similar to pore-forming insecticidal delta-endotoxins Cry1Aa, Cry3Bb and Cry3A (Brinkman and Burnell 2007). The transmembrane region(s) in CfTX-1 have been predicted on the basis of the behavior of peptides corresponding in sequence to two regions (Andreosso et al. 2018).
Example: CfTX-1 of Chironex fleckeri (Box jellyfish)
Substrates: molecule
Protein: A7L035 - Toxin CfTX-1 - Chironex fleckeri (Australian box jellyfish) - 2 TMS - Secreted

Toxin B precursor, TX-B, of 461 aas and 2 - 4 N-terminal TMSs and up to 15 C-termnal β-strands (Tibballs et al. 2011) .
Example: TXB of Chironex fleckeri (Box jellyfish)
Substrates: molecule
Protein: T1PQV6 - Toxin CfTX-B - Chironex fleckeri (Australian box jellyfish) - 1 TMS

Toxin CaTx-A of 446 aas.
Example: CaTx-A of Exaiptasia pallida
Substrates: molecule
Protein: KXJ16754.1 - Toxin CaTX-A - Exaiptasia pallida - 1 TMS

Uncharacterized toxin of 420 aas.
Example: UP of Crassostrea gigas (Pacific oyster) (Crassostrea angulata)
Substrates: molecule
Protein: K1Q829 - Uncharacterized protein - Crassostrea gigas (Pacific oyster)

Uncharacterized protein of 292 aas and 2 - 4 TMSs.
Example: UP of Stylophora pistillata
Protein: XP_022779774.1 - uncharacterized protein LOC111321219 - Stylophora pistillata

CrTx-A cytotoxin of 450 aas with 4 probable TMSs, one at the N-terminus, two at about residue110, and a fourth at about residue 230. It has potent hemolytic activity and is lethal to mice and crayfish (Nagai et al. 2000). It causes cutaneous inflammation in humans and may act as a pore-forming toxin, disrupting normal transmembrane ion concentration gradients in susceptible cells.
Example: CrTx-A of Carybdea rastonii (Box jellyfish)
Substrates: molecule
Protein: Q9GV72 - Toxin CrTX-A - Carybdea rastonii (Box jellyfish) - 3 TMS - Secreted

The entry described above is The Cubozoan Protein Toxin (CPT) Family (TC 1.C.112).